Pathway: molybdopterin biosynthesis
Organism: Xanthomonas oryzae pv. oryzae (strain PXO99A)

Class: Cofactor biosynthesis

Member: Cyclic pyranopterin monophosphate synthase, gene moaC (PXO_02447), UniProt B2SLT7, EC 4.6.1.17
  (8S)-3',8-cyclo-7,8-dihydroguanosine 5'-triphosphate = cyclic pyranopterin phosphate + diphosphate [RHEA:49580]
  Evidence for the pathway: by sequence model
